stattic
organism not stated, Comparative Toxicogenomics Database, MeSH C517409

Stattic results in decreased activity of protein:
- STAT3 (PMID 19153190)

Effects on cell and tissue processes:
- stattic inhibits the reaction [IL2 protein results in increased cell population proliferation], in T-Lymphocytes, Cell Line (PMID 25655587)
